Possible Homo sapiens genes, matched automatically to the figure's text: FLT3, CSF1R, GRB2

Caption: Activation and downstream signaling of class III RTKs. In the inactivated state, RTKs are auto-inhibited by the JMD (purple line) in cis. Ligand binding occurs in the ED indicated by orange, purple, green, and blue circles. Ligands of RTKs discussed in this review are specified in the upper left box and the ligand is depicted as a grey double-hexagon. Ligand binding induces the oligomerization of the receptor. Thereby, the IgG-like domains of the ED rotate to form an efficient receptor–ligand complex. This induces transphosphorylation of tyrosine residues in the TKD (purple circles) and JMD (purple line). Phosphorylation of the JMD leads to the release of the inhibitory conformation and to the swing out of the tyrosine side chains. The phosphate is generated through transformation of ATP to adenosine diphosphate. Thereby, the conformational change (into trans) of the RTK processes from a transactivated to a fully activated state. In the activated state, the titling angle of the ligand shifts when the ternary complex is generated with the exception of PDGF. In addition, the activation loop (red line) establishes an active conformation enabling the binding of substrates (turquoise hexagon) and ATP. Downstream signaling is achieved by phosphorylation (indicated as orange circles with P) of signaling molecules described in the right part of the figure. This includes PLCγ, JAK/STATs, PI3K, and the MAPK signaling pathway. These signaling pathways regulate the transcription of various genes implicated in cell proliferation, migration, survival, angiogenesis, and cell cycle progress. Constitutive activation of RTKs by different mutations would lead to constitutive phosphorylation of downstream effectors and deregulation of the transcription of genes implicated in cell proliferation and others. Adapted by permission from Macmillan Publishers Ltd, Nat. Rev Cancer. Verstraete K and Savvides SN. Extracellular assembly and activation principles of oncogenic class III receptor tyrosine kinases. Nat Rev Cancer. 2012;12(11):753–766. Copyright 2012.Abbreviatons: Grb2, growth factor receptor–bound protein 2; Sos, son of sevenless; Raf, rat fibrosarcoma; ERK, extracellular signal-regulated kinase; MEK, mitogen-activated protein kinase kinase.
Paper: Class III Receptor Tyrosine Kinases in Acute Leukemia – Biological Functions and Modern Laboratory Analysis. Rimma Berenstein. Biomark Insights. 2015;10(Suppl 3):1-14. PMC4527365, Figure 2
Pathway figure: Activation and downstream signaling of class III RTKs
